iECIAI39_1322: Alanine and Aspartate Metabolism
Organism: Escherichia coli IAI39
10 reactions and 13 genes.

reaction | equation | compartment | EC | gene rule | PMID
ALAR: Alanine racemase | L-Alanine <-> D-Alanine | cytosol | 5.1.1.1 | dadX or alr | -
DAAD: D-Amino acid dehydrogenase | D-Alanine + Flavin adenine dinucleotide oxidized + H2O -> Flavin adenine dinucleotide reduced + Ammonium + Pyruvate | cytosol | 1.4.99.1 | dadA | -
ALATA_L: L-alanine transaminase | 2-Oxoglutarate + L-Alanine <-> L-Glutamate + Pyruvate | cytosol | 2.6.1.2 | yfbQ or yfdZ | -
ASPTA: Aspartate transaminase | 2-Oxoglutarate + L-Aspartate <-> L-Glutamate + Oxaloacetate | cytosol | 2.6.1.1 | aspC | -
ASNNpp: L-asparaginase | L-Asparagine + H2O -> L-Aspartate + Ammonium | periplasm | 3.5.1.38, 3.5.5.4, 3.5.1.1 | ansB | -
VPAMTr_copy2: Valine-pyruvate aminotransferase | 3-Methyl-2-oxobutanoate + L-Alanine -> Pyruvate + L-Valine | cytosol | 2.6.1.66 | avtA | -
ASNN: L-asparaginase | L-Asparagine + H2O -> L-Aspartate + Ammonium | cytosol | 3.5.1.38, 3.5.5.4, 3.5.1.1 | ansA or iaaA | -
ASNS1: Asparagine synthase (glutamine-hydrolysing) | L-Aspartate + ATP + L-Glutamine + H2O -> AMP + L-Asparagine + L-Glutamate + H+ + Diphosphate | cytosol | 6.3.5.4 | asnB | -
ASNS2: Asparagine synthetase | L-Aspartate + ATP + Ammonium -> AMP + L-Asparagine + H+ + Diphosphate | cytosol | 6.3.1.1, 6.3.5.4 | asnA | -
ASPT: L-aspartase | L-Aspartate -> Fumarate + Ammonium | cytosol | 4.3.1.1 | aspA | -

Genes: dadX, alr, yfbQ, yfdZ, ansA, iaaA, ansB, asnB, asnA, aspA, aspC, dadA, avtA